Curated chemical-gene interactions, Comparative Toxicogenomics Database
Organism: Sus scrofa

Effects on cell and tissue processes:
- [bisphenol A affects amino acid metabolic process] which results in decreased secretion of the compound, in Endometrium, Cells, Cultured, Organoids, Extracellular Fluid (PMID 38848930)

Compound: Isoleucine (MeSH D007532)
